Possible Homo sapiens genes, matched automatically to the figure's text: TNF, NLRP3, IRS1, IRS2, BDNF, MTOR

Caption: GLP-1 is an incretin hormone secreted by intestinal L cells in response to nutrient intake. Beyond its role in glucose homeostasis, enhancing insulin secretion, suppressing glucagon release, reducing appetite, and promoting weight loss, GLP-1 exerts direct effects in the nervous system. GLP-1R, a G protein-coupled receptor, is expressed not only in the pancreas but also in multiple brain regions, including the cortex, hippocampus, hypothalamus, thalamus, amygdala, caudate putamen, and globus pallidus. Activation of GLP1 and insulin receptors (receptor tyrosine kinases, RTK) converge on the phosphatidylinositol-3-kinase/protein kinase B (PI3K/Akt) pathway. Akt inhibits glycogen synthase kinase-3β (GSK3β), reducing tau phosphorylation and α-synuclein toxicity, and suppresses forkhead box protein O (FOXO) signaling to limit apoptosis, while activating mammalian target of rapamycin (mTOR) to promote autophagy, synaptic plasticity, and protein synthesis. In parallel, the cAMP/protein kinase A/cAMP response element-binding protein (cAMP/PKA/CREB) pathway drives transcription of brain-derived neurotrophic factor (BDNF), supporting synaptic growth, plasticity, and memory. In glia, GLP1R activation suppresses NF-κB/NLRP3-mediated inflammation, limiting cytokine release, astrocytic activation, and BBB disruption. Collectively, these mechanisms reduce α-synuclein aggregation and protect dopaminergic neurons in PD, while lowering amyloid/tau pathology and enhancing cognition in AD. Abbreviations: BBB, blood brain barrier; CREB, cAMP response element-binding protein; ROS, reactive oxygen species; SNCA, α-synuclein. Figure created with BioRender
Paper: GLP-1 agonists in neurodegeneration: a multimodal biomarker-guided approach. Jose A. Santiago, et al. Trends Mol Med. 2025 Dec 23;NA(NA). PMC13005735, F1
Pathway figure: Convergent neuroprotective mechanisms of glucagon-like peptide-1 receptor agonists (GLP1-RAs)
